Reaction: methylmalonate [side 1] + sulfite [side 2] = methylmalonate [side 2] + sulfite [side 1]
Mass and charge balanced. Transport between compartments.

The same reaction in each source database:
- BiGG: Sulfite [cytosol] + Methylmalonate [extracellular] = Sulfite [extracellular] + Methylmalonate [cytosol]
- VMH: Methylmalonate [cytosol] + Sulfite [extracellular] => Sulfite [cytosol] + Methylmalonate [extracellular]

Names: Transport of Methylmalonate, Antiport with Sulphite

Source identifiers: BiGG HC00900t1, VMH HC00900t1
MetaNetX MNXR158083
